Sialic acid binding Ig like lectins
Organism: Homo sapiens
Source: HGNC, mainclass

Members (16):
1. CD22, CD33, MAG, SIGLEC1, SIGLEC10, SIGLEC11, SIGLEC12, SIGLEC14, SIGLEC15, SIGLEC16, SIGLEC5, SIGLEC6, SIGLEC7, SIGLEC8, SIGLEC9, SIGLECL1